EC 6.3.4.22: tRNA(Ile)(2)-agmatinylcytidine synthase

Other names: tRNA(Ile)-2-agmatinylcytidine synthetase; tRNA(Ile)-agm(2)C synthetase; tRNA(Ile)-agmatidine synthetase
Class: Ligases (EC 6.-.-.-) > Forming carbon-nitrogen bonds (EC 6.3.-.-) > Other carbon--nitrogen ligases (EC 6.3.4.-)
Reaction catalysed:
- cytidine(34) in tRNA(Ile2) + agmatine + ATP + H2O = 2-agmatinylcytidine(34) in tRNA(Ile2) + AMP + 2 phosphate + 2 H(+)
Rhea reactions: cytidine(34) in tRNA(Ile2) + agmatine + ATP + H2O = 2-agmatinylcytidine(34) in tRNA(Ile2) + AMP + 2 phosphate + 2 H(+) (RHEA:43608)
Comments:
- The enzyme from the archaeon Archaeoglobus fulgidus modifies the wobble base of the CAU anticodon of the archaeal tRNA(Ile)(2) at the oxo group in position 2 of cytidine(34).
- This modification is crucial for accurate decoding of the genetic code.
- In bacteria EC 6.3.4.19, catalyzes the modification of [tRNA(Ile)(2)]-cytidine(34) to [tRNA(Ile)(2)]-lysidine(34).

Swiss-Prot proteins (22 in 22 organisms):
- Acidilobus saccharovorans (strain DSM 16705 / JCM 18335 / VKM B-2471 / 345-15): tiaS (D9Q2C4)
- Archaeoglobus fulgidus (strain ATCC 49558 / DSM 4304 / JCM 9628 / NBRC 100126 / VC-16): tiaS (O28025)
- Caldivirga maquilingensis (strain ATCC 700844 / DSM 13496 / JCM 10307 / IC-167): tiaS (A8MA77)
- Cenarchaeum symbiosum (strain A): tiaS (A0RZ60)
- Haloquadratum walsbyi (strain DSM 16790 / HBSQ001): tiaS (Q18FU7)
- Hyperthermus butylicus (strain DSM 5456 / JCM 9403 / PLM1-5): tiaS (A2BIT1)
- Ignicoccus hospitalis (strain KIN4/I / DSM 18386 / JCM 14125): tiaS (A8A990)
- Ignisphaera aggregans (strain DSM 17230 / JCM 13409 / AQ1.S1): tiaS (E0SPG5)
- Methanocaldococcus jannaschii (strain ATCC 43067 / DSM 2661 / JAL-1 / JCM 10045 / NBRC 100440) (Methanococcus jannaschii): tiaS (Q58495)
- Methanococcus voltae (strain ATCC BAA-1334 / A3): tiaS (D7DRZ8)
- Methanocorpusculum labreanum (strain ATCC 43576 / DSM 4855 / Z): tiaS (A2SPT0)
- Methanopyrus kandleri (strain AV19 / DSM 6324 / JCM 9639 / NBRC 100938): tiaS (Q8TWM9)
- Methanosarcina acetivorans (strain ATCC 35395 / DSM 2834 / JCM 12185 / C2A): tiaS (Q8TK89)
- Methanosarcina mazei (strain ATCC BAA-159 / DSM 3647 / Goe1 / Go1 / JCM 11833 / OCM 88) (Methanosarcina frisia): tiaS (Q8PZP7)
- Pyrobaculum neutrophilum (strain DSM 2338 / JCM 9278 / NBRC 100436 / V24Sta) (Thermoproteus neutrophilus): tiaS (B1YAA9)
- Pyrococcus horikoshii (strain ATCC 700860 / DSM 12428 / JCM 9974 / NBRC 100139 / OT-3): tiaS (O59476)
- Saccharolobus islandicus (strain L.S.2.15 / Lassen #1) (Sulfolobus islandicus): tiaS (C3MRH3)
- Staphylothermus marinus (strain ATCC 43588 / DSM 3639 / JCM 9404 / F1): tiaS (A3DP93)
- Thermococcus gammatolerans (strain DSM 15229 / JCM 11827 / EJ3): tiaS (C5A5L9)
- Thermococcus sibiricus (strain DSM 12597 / MM 739): tiaS (C6A3Q6)
- Thermofilum pendens (strain DSM 2475 / Hrk 5): tiaS (A1RXS9)
- Thermoplasma volcanium (strain ATCC 51530 / DSM 4299 / JCM 9571 / NBRC 15438 / GSS1): tiaS (Q97B59)
